Pathway figure: Our proposed model for involvement of Tiam1-Rac1 signaling pathway in the activation of Nox2 and downstream stress kinase, leading to mitochondrial dysfunction and retinal capillary cell apoptosis, and the development of diabetic retinopathy
Paper: Tiam1-Rac1 Axis Promotes Activation of p38 MAP Kinase in the Development of Diabetic Retinopathy: Evidence for a Requisite Role for Protein Palmitoylation. Rajakrishnan Veluthakal, et al. Cell Physiol Biochem. 2015;36(1):208-220. PMC4435616, F8
Automatic matches of the figure's words to Homo sapiens gene names (unchecked): MAPK8, CASP1, MAPK10, MAPK3, MAPK11, MAPK9, MAPK1, CASP5, MAPK13, MAPK14, RAC1, MAPK12, CASP14, CASP4, CASP2, CASP3, CYBB, CASP6, CASP10, CASP9, CASP12, CASP7, CASP8

Caption: Our proposed model for involvement of Tiam1-Rac1 signaling pathway in the activation of Nox2 and downstream stress kinase, leading to mitochondrial dysfunction and retinal capillary cell apoptosis, and the development of diabetic retinopathy. Based on our recently published evidence [] and the current findings, we propose a model to highlight the contributory roles of Nox2 in cellular dysfunction induced by hyperglycemia. Chronic exposure of cells to these conditions culminates in the generation of Rac1-Nox2-mediated ROS, which, in turn, leads to activation of stress kinases (p38 MAP kinase) and onset of mitochondrial dysregulation []. Alterations in mitochondrial function including leakage of proapoptotic factors (cytochrome-C) into the soluble compartment leads to activation of caspases, which is turn, catalyze the degradation and mislocalization of key structural proteins leading to metabolic dysfunction of the cell. Pharmacological evidence (NSC23766 and gp91 ds-tat peptide; ref. and current studies) strongly favors the concept that Tiam1-Rac1-Nox2 axis represents one of the areas for the development of novel therapeutics to impede metabolic defects under glucotoxic and diabetic conditions []. Our current observations also implicate that protein palmitoyltransferase might represent a potential target for halting glucotoxic effects on retinal endothelial cells and the onset of diabetic retinopathy.
